Regulator: SCN10A
Type: protein
Organism: Homo sapiens
Identifier: Q9Y5Y9
Protein name: Sodium channel protein type 10 subunit alpha

Targets:
1. SCN10A up-regulates Action_potential (phenotype) (indirect). PMID 26043074
2. SCN10A up-regulates the quantity of sodium(1+) (chemical) by relocalization. PMID 27262167